Pathway figure: Ingenuity Pathway Analysis showing the top molecular Network in HSPC-derived myeloid cells collected at 1 week after exposure of mice to 0.1 Gy of 48Ti ions
Paper: Proteomic Profiling of Hematopoietic Stem/Progenitor Cells after a Whole Body Exposure of CBA/CaJ Mice to Titanium (48Ti) Ions. Kanokporn Noy Rithidech, et al. Proteomes. 2015 Sep;3(3):132-158. PMC5217378, Figure 2
Possible Homo sapiens genes, matched automatically to the figure's text: EMC4, NAA38, TIMCC, VPS13D, TSFM, ABRACL, SF3B5, DMXL1, TMX4, ADPGK, PRR12, GLOD4, UBC, ZNF407, MPST, GSDMD, COLGALT1, HINT2, NANS, TM9SF3, CNDP2, NDUFC2, GORASP2, NCLN, TMED7, NOMO1

Caption: Ingenuity Pathway Analysis showing the top molecular Network in HSPC-derived myeloid cells collected at 1 week after exposure of mice to 0.1 Gy of 48Ti ions. This network is involved hereditary disorder, metabolic diseases, and neurological disease. It is constructed by 35 focus proteins: AABRACL (ABRA C-Terminal Like), ADPGK (ADP-Dependent Glucokinase), CNDP2 (CNDP Dipeptidase 2 (Metallopeptidase M20 Family), COLGALT1 (Collagen Beta1-O-Galactosyltransferase 1), DMXL1 (Dmx-Like 1), DOPEY2 (Dopey Family Member 2), EMC4 (ER Membrane Protein Complex Subunit 4), FAM136A (Family With Sequence Similarity 136, Member A), FAM3C (Family With Sequence Similarity 3, Member C), FAM49A (Family With Sequence Similarity 49, Member A), GLOD4 (Glyoxalase Domain Containing 4), GORASP2 (Golgi Reassembly Stacking Protein 2, 55kDa), GSDMD (Gasdermin D), HEBP1 (Heme Binding Protein 1), HINT2 (Histidine Triad Nucleotide Binding Protein 2), HMHA1 (Histocompatibility- Minor-HA-1), MPST (Mercaptopyruvate Sulfurtransferase), NAA38 (N-Alpha-Acetyltransferase 38, NatC Auxiliary Subunit), NANS (N-Acetylneuraminic Acid Synthase), NCLN (Nicalin), NDUFC2 (NADH Dehydrogenase (Ubiquinone) 1, Subcomplex Unknown 2, 14.5kDa), NOMO1 (NODAL Modulator 1), PITRM1 (Pitrilysin Metallopeptidase 1), PROSC (Proline Synthetase Co-Transcribed Homolog Bacterial), PRR12 (Proline Rich 12), F3B5 (Splicing Factor 3b, Subunit 5, 10kDa), TM9SF3 (Transmembrane 9 Superfamily Member 3), TMED7 (Transmembrane Emp24 Protein Transport Domain Containing 7), TMX1 (Thioredoxin-related transmembrane protein 1), TMX4 (Thioredoxin-related transmembrane protein 4), TSFM (Ts Translation Elongation Factor, Mitochondrial), UBC (Ubiquitin C), VPS13D (Vacuolar Protein Sorting 13 Homolog D), VWA5A (Von Willebrand Factor A Domain Containing 5A), and ZNF407 (Zinc Finger Protein 407). All of the focus proteins are down-regulated (blue IPA symbols).
